Organism: Bos taurus
Type: enzyme
General function: Energy production and conversion
Specific function: Core subunit of the mitochondrial membrane respiratory chain NADH dehydrogenase (Complex I) that is believed to belong to the minimal assembly required for catalysis. Complex I functions in the transfer of electrons from NADH to the respiratory chain. The immediate electron acceptor for the enzyme is believed to be ubiquinone.

## Associated metabolites
NAD; Ubiquinol; QH2; NADH; Ubiquinone; Ubiquinol-6

Protein: NADH dehydrogenase subunit 5 (gene ND5, UniProt C5IXE1, BMDBP00266)